L-isoleucine biosynthesis in Staphylococcus aureus (strain Mu3 / ATCC 700698)

Class: Amino-acid biosynthesis

Sub-pathway: L-isoleucine from 2-oxobutanoate
Step 2 of 4: Ketol-acid reductoisomerase (NADP(+)), gene ilvC (SAHV_2041), UniProt A7X4M9, EC 1.1.1.86
  (2R)-2,3-dihydroxy-3-methylbutanoate + NADP(+) = (2S)-2-acetolactate + NADPH + H(+) [RHEA:22068]
  (2R,3R)-2,3-dihydroxy-3-methylpentanoate + NADP(+) = (S)-2-ethyl-2-hydroxy-3-oxobutanoate + NADPH + H(+) [RHEA:13493]
  Cofactors: Mg(2+)
  Function: Involved in the biosynthesis of branched-chain amino acids (BCAA). Catalyzes an alkyl-migration followed by a ketol-acid reduction of (S)-2-acetolactate (S2AL) to yield (R)-2,3-dihydroxy-isovalerate. In the isomerase reaction, S2AL is rearranged via a Mg-dependent methyl migration to produce 3-hydroxy-3-methyl-2-ketobutyrate (HMKB). In the reductase reaction, this 2-ketoacid undergoes a metal-dependent reduction by NADPH to yield (R)-2,3-dihydroxy-isovalerate.
  Evidence for the pathway: by sequence model
Step 3 of 4: Dihydroxy-acid dehydratase, gene ilvD (SAHV_2038), UniProt A7X4M5, EC 4.2.1.9
  (2R)-2,3-dihydroxy-3-methylbutanoate => 3-methyl-2-oxobutanoate + H2O [RHEA:24809]
  (2R,3R)-2,3-dihydroxy-3-methylpentanoate => (S)-3-methyl-2-oxopentanoate + H2O [RHEA:27694]
  Cofactors: [2Fe-2S] cluster, Mg(2+)
  Evidence for the pathway: by sequence model
